Curated chemical-gene interactions, Comparative Toxicogenomics Database
Organism: Rattus norvegicus

The compound results in increased activity of protein:
- Casp3, Casp9 (PMID 16469385)

The compound binds to protein:
- Adora1 (PMID 10413299)

Interactions in context:
- [the compound binds to and results in increased activity of ADORA1 protein] promotes the reaction [Methamphetamine results in increased secretion of Dopamine] (PMID 11043458)
- [the compound binds to and results in increased activity of ADORA1 protein] which results in increased susceptibility to Methamphetamine (PMID 11043458)
- zinc chloride inhibits the reaction [the compound binds to ADORA1 protein] (PMID 10413299)
- the compound inhibits the reaction [3-nitropropionic acid results in decreased phosphorylation of AKT1 protein] (PMID 36509115)
- the compound inhibits the reaction [3-nitropropionic acid results in decreased expression of BDNF protein] (PMID 36509115)
- the compound inhibits the reaction [3-nitropropionic acid results in decreased phosphorylation of CREB1 protein] (PMID 36509115)
- the compound inhibits the reaction [3-nitropropionic acid results in decreased phosphorylation of MAPK1 protein] (PMID 36509115)
- the compound inhibits the reaction [3-nitropropionic acid results in decreased phosphorylation of MAPK3 protein] (PMID 36509115)
- the compound inhibits the reaction [3-nitropropionic acid results in increased expression of NOS2 protein] (PMID 36509115)
- the compound inhibits the reaction [3-nitropropionic acid results in decreased phosphorylation of NTRK2 protein] (PMID 36509115)
- the compound inhibits the reaction [3-nitropropionic acid results in increased phosphorylation of RELA protein] (PMID 36509115)
- the compound inhibits the reaction [3-nitropropionic acid results in increased expression of TNF protein] (PMID 36509115)

Effects on cell and tissue processes:
- the compound inhibits the reaction [3-nitropropionic acid affects astrocyte activation], in Brain (PMID 36509115)
- the compound inhibits the reaction [[3-nitropropionic acid affects cAMP metabolic process] which results in increased abundance of Cyclic AMP], in Brain (PMID 36509115)
- the compound inhibits the reaction [[3-nitropropionic acid affects dopamine metabolic process] which results in increased abundance of Dopamine], in Brain (PMID 36509115)
- the compound inhibits the reaction [[3-nitropropionic acid affects glutamine metabolic process] which results in increased abundance of Glutamine], in Brain (PMID 36509115)
- the compound results in decreased glycolytic process, in Heart (PMID 9690854)
- the compound inhibits the reaction [3-nitropropionic acid affects motor behavior] (PMID 36509115)
- the compound inhibits the reaction [3-nitropropionic acid affects neuromuscular process controlling balance] (PMID 36509115)
- the compound inhibits the reaction [3-nitropropionic acid affects response to oxidative stress], in Brain (PMID 36509115)
- 8-(4-((2-aminoethyl)aminocarbonylmethyloxy)phenyl)-1,3-dipropylxanthine inhibits the reaction [the compound results in increased vasoconstriction], in Kidney (PMID 3559983)
- the compound results in increased vasoconstriction, in Kidney (PMID 3559983)
- Theophylline inhibits the reaction [the compound results in increased vasoconstriction], in Kidney (PMID 3559983)
- the compound inhibits the reaction [3-nitropropionic acid affects visual learning] (PMID 36509115)

Compound: N(6)-cyclohexyladenosine (MeSH C027513)
